MNXR156147: Endotoxin Synthesis phosphotransferase n C18 0

Reaction: Core oligosaccharide lipid A with 1' diphosphate (MNXM1092724) + 1,2-dioctadecanoylglycerol (MNXM4217) = Core oligosaccharide lipid A (MNXM47647) + 3-(Phosphonooxy)-1,2-propanediyl dioctadecanoate (MNXM737489)
Not balanced or not checked.

The same reaction in each source database:
- BiGG EDTXSCOF180 (Endotoxin Synthesis phosphotransferase n C18 0): 1,2-Diacyl-sn-glycerol (dioctadecanoyl, n-C18:0) + Core oligosaccharide lipid A with 1' diphosphate  C161H260N2O91P5 = Core oligosaccharide lipid A + 1,2-dioctadecanoyl-sn-glycerol 3-phosphate
